Organism: Rattus norvegicus
Assembly: Heterotetramer

Components:
1. Grik2 (Glutamate receptor ionotropic, kainate 2, UniProt P42260), 3 copies
2. Grik3 (Glutamate receptor ionotropic, kainate 3, UniProt P42264), 3 copies

Evidence: physical interaction evidence used in manual assertion (ECO:0000353); intact:EBI-48421566
References: PMID 34706237

Complex: GluK2-GluK3 glutamate ionotropic kainate-type receptor complex
Complex Portal accession: CPX-8614
Also called: GRIK2/3 receptor complex; KAR receptor complex; Glutamate receptor complex; GluK2/K3 receptor complex

An ionotropic glutamate receptor which localizes either post-synaptically to drive synaptic depolarization or pre-synaptically to regulate neurotransmitter release. Belonging to the kainate-type glutamate receptors (KARs) sub-family, GluKs are ligand-gated cation channels activated by the neurotransmitter l-glutamate. GluKs play complex roles in neural development and CNS function.

Properties: Binding to L-glutamate results in a conformational change which leads to the opening of the cation channel. This causes the conversion of a chemical signal into an electrical impulse and an influx of calcium and sodium ions, leading to membrane depolarization. The receptor then desensitizes rapidly and enters a transient inactive state, characterized by the presence of the bound agonist. GluK2/GluK3 tetramers may form in a stoichiometric combination of 2:2, 3:1 or 1:3.

Gene Ontology: kainate selective glutamate receptor complex (GO:0032983); glutamate binding (GO:0016595); glutamatergic synapse (GO:0098978); kainate selective glutamate receptor activity (GO:0015277); glutamate receptor signaling pathway (GO:0007215)